ZPBP2
Organism: Homo sapiens
Identifier: Q6X784
Protein name: Zona pellucida-binding protein 2

Regulation collected from pathway and interaction resources:
FOXP3 (Forkhead box protein P3) regulates transcription of ZPBP2 [HTRIdb; PMID 20554955]

Intercellular roles and location: ecm, intracellular, ligand, secreted